Artesunate Restrains Maturation of Dendritic Cells and Ameliorates Heart Transplantation-Induced Acute Rejection in Mice through the PERK/ATF4/CHOP Signaling Pathway
Artesunate Restrains Maturation of Dendritic Cells and Ameliorates Heart Transplantation-Induced Acute Rejection in Mice through the PERK/ATF4/CHOP Signaling Pathway. Yuanyang Chen, et al. Mediators Inflamm. 2021;2021:2481907. PMC8403043, F7

The mechanism of ART in BMDCs. ART reduces the generation of ROS to alleviate the endoplasmic reticulum stress and inhibits the maturation of DCs via reducing the expression of the PERK/ATF4/CHOP protein.

Possible Homo sapiens genes, matched automatically to the figure's text: AGRP, ARTN, ATF4, EIF2AK3, DDIT3, ADAM11, CCL22
